EC 2.1.1.31: tRNA (guanine-N1-)-methyltransferase (BRENDA)
Class: Transferases > Transferring one-carbon groups > Methyltransferases
transferred to EC 2.1.1.221 (tRNA (guanine9-N1)-methyltransferase) and EC 2.1.1.228 (tRNA (guanine37-N1)-methyltransferase)